dTDP-rhamnose (cpd02113) in ModelSEED biochemistry

formula C16H24N2O15P2, charge -2, mass 546.0; SMILES Cc1cn([C@H]2C[C@H](O)[C@@H](COP(=O)([O-])OP(=O)([O-])O[C@H]3O[C@@H](C)[C@H](O)[C@@H](O)[C@H]3O)O2)c(=O)[nH]c1=O; InChIKey ZOSQFDVXNQFKBY-CGAXJHMRSA-L

Synonyms: TDP-rhamnose; dTDP-6-deoxy-L-mannose; dTDP-6-deoxy-beta-L-mannose; dTDP-6-deoxy-beta-L-mannose dianion; dTDP-L-Rha; dTDP-L-rhamnose; dTDP-alpha-L-rhamnose; dTDP-beta-L-rhamnose

KEGG C03319; MetaCyc DTDP-RHAMNOSE; ChEBI 57510; BiGG dtdprmn

Formed in:
- NADH + H+ + dTDP-4-oxo-6-deoxy-D-glucose <=> NAD + dTDP-rhamnose (rxn19644)
- dTDP-rhamnose [outside] <=> dTDP-rhamnose [inside] (rxn29902)
- dTDP-6-deoxy-L-talose <=> dTDP-rhamnose (rxn40124, EC 5.1.3.25)
Consumed in:
- NADP + dTDP-rhamnose <=> NADPH + H+ + dTDP-4-oxo-L-rhamnose (rxn02003, EC 1.1.1.133)
- dTDP-rhamnose <=> dTDP-L-dihydrostreptose (rxn03805)
- S-Adenosyl-L-methionine + dTDP-rhamnose <=> S-Adenosyl-homocysteine + H+ + dTDP-5-dimethyl-L-lyxose (rxn04577)
- 3 H+ + dTDP-rhamnose + kdo-phospho-heptosyl-phospho-heptosyl-heptosyl-kdo2-lipidA <=> dTDP + inner core oligosaccharide lipid A (rxn09225)
- Undecaprenyl diphospho N-acetyl-glucosamine + dTDP-rhamnose <=> H+ + dTDP + rhamanosyl-N-acetylglucosamyl-undecaprenyl diphosphate (rxn10707)
- dTDP-rhamnose + phenol phthiocerol dimycocerosate (Mtb) <=> H+ + dTDP + rhamnose phenol phthiocerol dimycocerosate (Mtb) (rxn10721)
- dTDP-rhamnose + rhamnose phenol phthiocerol dimycocerosate (Mtb) <=> H+ + dTDP + rhamnose rhamnose phenol phthiocerol dimycocerosate (Mtb) (rxn10760)
- 5.5 UDP-glucose + UDP-galactose + 5.6 dTDP-rhamnose <=> 6.5 UDP + 5.6 dTDP + POLYS (rxn11301)
- 1.67 UDP-glucose + 1.66 GDP-mannose + 1.67 dTDP-rhamnose <=> 0.67 UDP + 1.66 GDP + 1.67 dTDP + generic udp-polysaccharide (rxn12335)
- 2 dTDP-rhamnose + Pseudomonas aeruginosa LPS core precursor 4+KDO2-lipidA <=> 2 dTDP + Pseudomonas aeruginosa LPS core precursor 5+KDO2-lipidA (rxn13868)
- dTDP-rhamnose + alpha-D-Galactosyl-diphosphoundecaprenol <=> H+ + dTDP + alpha-L-Rhamnosyl-(1->3)-alpha-D-galactosyl-diphosphoundecaprenol (rxn14115, EC 2.4.1.-)
- NADP + dTDP-rhamnose <=> NADPH + H+ + dTDP-4-oxo-6-deoxy-D-glucose (rxn15874, EC 1.1.1.-)
- dTDP-rhamnose + K-252c <=> H+ + dTDP + K-252d (rxn21221)
- dTDP-rhamnose + GlcNAc-PP-C50 <=> H+ + dTDP + Rha-GlcNAc-P-P-C50 (rxn21371, EC 2.4.1.-, 2.4.1.289)
- dTDP-rhamnose + 3-3-HAAs <=> H+ + dTDP + Mono-Rhamnolipids (rxn22123)
- dTDP-rhamnose + Mono-Rhamnolipids <=> H+ + dTDP + Di-Rhamnolipids (rxn22124)
- dTDP-rhamnose + Glc-beta-(1,6)-Glc-alpha-(1,4)-GlcA-beta-(1,2)-D-Man-alpha-(1,3)-D-Glc-beta-(1,4)-Glc-alpha-1-diphosphoundecaprenol <=> H+ + dTDP + L-Rha-beta-(1,6)-Glc-beta-(1,6)-Glc-alpha-(1,4)-GlcA-beta-(1,2)-D-Man-alpha-(1,3)-D-Glc-beta-(1,4)-Glc-alpha-1-diphosphoundecaprenol (rxn22158)
- dTDP-rhamnose + Lipopolysaccharides <=> dTDP + CPD0-944 (rxn26121)
- dTDP-rhamnose + Kaempferol 3-O-glucoside <=> dTDP + kaempferol-3-O-glucopyranoside-7-O-rhamnopyranoside (rxn26521, EC 2.4.1.-)
- dTDP-rhamnose + Kaempferol => H+ + dTDP + kaempferol-3-O-rhamnopyranoside (rxn26526, EC 2.4.1.-)
- dTDP-rhamnose + kaempferol-3-O-rhamnopyranoside <=> dTDP + kaempferol-3-O-rhamnopyranoside-7-O-rhamnopyranoside (rxn26527)
- dTDP-rhamnose + Undecaprenyl diphosphate galactose <=> H+ + dTDP + Undecaprenyl diphosphate galactose-rhamnose (rxn30538)
- dTDP-rhamnose + N-Acetyl-alpha-D-glucosaminyl-diphospho-trans,octacis-decaprenol <=> H+ + dTDP + alpha-L-Rhamnopyranosyl-(1->3)-N-acetyl-alpha-D-glucosaminyl-diphospho-trans,octacis-decaprenol (rxn40062, EC 2.4.1.289)
- dTDP-rhamnose + (2R,3aS,5aS,10S,14S,15R,18aS,18bR)-10-ethyl-2,14-dihydroxy-15-methyl-1H,2H,3H,3aH,5aH,8H,10H,11H,12H,13H,14H,15H,16H,18aH,18bH-indeno[5,4-e]oxacyclopentadecane-8,16-dione <=> H+ + dTDP + (2R,3aS,5aS,10S,14S,15R,18aS,18bR)-10-ethyl-14-hydroxy-15-methyl-2-{[(3R,4R,5R,6S)-3,4,5-trihydroxy-6-methyloxan-2-yl]oxy}-1H,2H,3H,3aH,5aH,8H,10H,11H,12H,13H,14H,15H,16H,18aH,18bH-indeno[5,4-e]oxacyclopentadecane-8,16-dione (rxn41766)
- dTDP-rhamnose + 4-hydroxybenzoate methyl ester => H+ + dTDP + 4-O-(alpha-L-rhamnopyranosyl)-hydroxybenzoate methyl ester (rxn42593, EC 2.4.1.M3)
- dTDP-rhamnose + 8-Demethyltetracenomycin C => H+ + dTDP + 8-demethyl-8-alpha-L-rhamnosyl-tetracenomycin C (rxn42986, EC 2.4.1.331)
- dTDP-rhamnose + O-methyl-4-O-(2-O-methyl-alpha-L-rhamnopyranosyl)-hydroxybenzoate <=> H+ + dTDP + O-methyl-4-O-[alpha-L-rhamnopyranosyl-(1->3)-2-O-methyl-alpha-L-rhamnopyranosyl]-hydroxybenzoate (rxn44860, EC 2.4.1.M4)
- dTDP-rhamnose + ginsenoside Rh1 <=> H+ + dTDP + ginsenoside Rg2 (rxn45035)
- dTDP-rhamnose + CPD-18669 <=> H+ + dTDP + CPD-18680 (rxn47063)
- dTDP-rhamnose + CPD-18679 <=> H+ + dTDP + CPD-18681 (rxn48338)
- dTDP-rhamnose + L-Arginyl-protein <=> H+ + dTDP + N(omega)-(alpha-L-rhamnosyl)-L-arginyl-[protein] (rxn56144)
- dTDP-rhamnose + alpha-D-Man-(1->2)-alpha-D-Man-(1->3)-alpha-D-Gal-di-trans,octa-cis-undecaprenyl diphosphate <=> H+ + dTDP + alpha-L-Rha-(1->2)-alpha-D-Man-(1->2)-alpha-D-Man-(1->3)-alpha-D-Gal-di-trans,octa-cis-undecaprenyl diphosphate (rxn56210)
- dTDP-rhamnose + alpha-D-GlcNAc-(1->4)-beta-D-Gal-(1->3)-GalNAc-PP-Und <=> H+ + dTDP + alpha-L-Rha-(1->4)-alpha-D-GlcNAc-(1->4)-beta-D-Gal-(1->3)-GalNAc-PP-Und (rxn57210)
- dTDP-rhamnose + alpha-D-Gal-(1->3)-alpha-D-GlcNAc-diphospho-ditrans,octacis-undecaprenol <=> H+ + dTDP + alpha-L-Rha-(1->2)-alpha-D-Gal-(1->3)-alpha-D-GlcNAc-PP-Und (rxn57309)
- dTDP-rhamnose + alpha-D-Glc-(1->3)-alpha-D-GalNAc-PP-Und <=> H+ + dTDP + alpha-L-Rha-(1->4)-alpha-D-Glc-(1->3)-alpha-D-GalNAc-PP-Und (rxn57653)
- dTDP-rhamnose + alpha-L-Rha-(1->2)-alpha-L-Rha-(1->3)-alpha-D-GlcNAc-PP-Und <=> H+ + dTDP + alpha-L-Rha-(1->3)-alpha-L-Rha-(1->2)-alpha-L-Rha-(1->3)-alpha-D-GlcNAc-PP-Und (rxn58207)
- dTDP-rhamnose + Cytochrome-c-arginines <=> H+ + dTDP + an [elongation factor P]-N-(beta-L-rhamnosyl)-L-arginine (rxn58449)
- dTDP-rhamnose + Orientin <=> H+ + dTDP + Isoorientin 2''-O-rhamnoside (rxn58501)
- dTDP-rhamnose + alpha-D-Glcl-(1->4)-beta-D-Gal-(1->3)-alpha-D-GalNAc-diphospho-ditrans,octacis-undecaprenol <=> H+ + dTDP + alpha-L-Rha-(1->4)-alpha-D-Glc-(1->4)-beta-D-Gal-(1->3)-GalNAc-PP-Und (rxn58811)
- dTDP-rhamnose + alpha-L-Rha-(1->2)-alpha-D-Gal-(1->3)-alpha-D-GlcNAc-PP-Und <=> H+ + dTDP + alpha-L-Rha-(1->2)-alpha-L-Rha-(1->2)-alpha-D-Gal-(1->3)-alpha-D-GlcNAc-PP-Und (rxn59054)
- dTDP-rhamnose + alpha-L-Rha-(1->4)-alpha-D-Glc-(1->3)-alpha-D-GalNAc-PP-Und <=> H+ + dTDP + alpha-L-Rha-(1->2)-alpha-L-Rha-(1->4)-alpha-D-Glc-(1->3)-alpha-D-GalNAc-PP-Und (rxn59429)
- dTDP-rhamnose + beta-D-Qui4NAc-(1->2)-alpha-D-Man-(1->4)-beta-D-Gal-(1->3)-alpha-D-GlcNAc-PP-Und <=> H+ + dTDP + beta-D-Qui4NAc-(1->2)-[alpha-L-Rha-(1->3)]-alpha-D-Man-(1->4)-beta-D-Gal-(1->3)-alpha-D-GlcNAc-PP-Und (rxn59560)
- dTDP-rhamnose + alpha-L-Rha-(1->3)-alpha-L-Rha-(1->2)-alpha-L-Rha-(1->3)-alpha-D-GlcNAc-PP-Und <=> H+ + dTDP + alpha-L-Rha-(1->2)-alpha-L-Rha-(1->3)-alpha-L-Rha-(1->2)-alpha-L-Rha-(1->3)-alpha-D-GlcNAc-PP-Und (rxn59630)
- dTDP-rhamnose + beta-L-Rha-(1->4)-alpha-D-GlcNAc-PP-Und <=> H+ + dTDP + alpha-L-Rha-(1->3)-beta-L-Rha-(1->4)-alpha-D-GlcNAc-PP-Und (rxn59808)
- dTDP-rhamnose + 6-O-acetyl-alpha-D-GlcNAc-PP-Und <=> H+ + dTDP + alpha-L-Rha-(1->3)-alpha-D-GlcNAc6Ac-PP-Und (rxn60072)
- Undecaprenyl diphospho N-acetyl-glucosamine + dTDP-rhamnose <=> H+ + dTDP + beta-L-Rha-(1->4)-alpha-D-GlcNAc-PP-Und (rxn60103)
- dTDP-rhamnose + alpha-L-FucNAc-(1->3)-alpha-L-FucNAc-(1->3)-alpha-D-GlcNAc-PP-Und <=> H+ + dTDP + alpha-L-Rha-(1->3)-alpha-L-FucNAc-(1->3)-alpha-L-FucNAc-(1->3)-alpha-D-GlcNAc-PP-Und (rxn60124)
- dTDP-rhamnose + alpha-D-GlcNAc-(1->P->6)-alpha-D-Glc-(1->2)-beta-D-Glc-(1->3)-alpha-D-GlcNAc-PP-Und <=> H+ + dTDP + beta-L-Rha-(1->4)-alpha-D-GlcNAc-(1->P->6)-alpha-D-Glc-(1->2)-beta-D-Glc-(1->3)-alpha-D-GlcNAc-PP-Und (rxn60155)
- dTDP-rhamnose + beta-D-Gal-(1->3)-alpha-D-GalNAc-diphospho-ditrans,octacis-undecaprenol <=> H+ + dTDP + alpha-L-Rha-(1->4)-beta-D-Gal-(1->3)-alpha-D-GalNAc-PP-Und (rxn60389)
- dTDP-rhamnose + alpha-L-Rha-(1->3)-alpha-D-GlcNAc-PP-Und <=> H+ + dTDP + alpha-L-Rha-(1->2)-alpha-L-Rha-(1->3)-alpha-D-GlcNAc-PP-Und (rxn60548)
- dTDP-rhamnose + alpha-L-Rha-(1->3)-beta-L-Rha-(1->4)-alpha-D-GlcNAc-PP-Und <=> H+ + dTDP + alpha-L-Rha-(1->2)-alpha-L-Rha-(1->3)-beta-L-Rha-(1->4)-alpha-D-GlcNAc-PP-Und (rxn60572)